Menaquinone biosynthesis in Shewanella baltica (strain OS223)

Class: Quinol/quinone metabolism

Sub-pathway: menaquinol from 1,4-dihydroxy-2-naphthoate
Step 2 of 2: Ubiquinone/menaquinone biosynthesis C-methyltransferase UbiE, gene ubiE (Sbal223_0445), UniProt B8E6B6, EC 2.1.1.163, 2.1.1.201
  a 2-demethylmenaquinol + S-adenosyl-L-methionine = a menaquinol + S-adenosyl-L-homocysteine + H(+) [RHEA:42640]
  a 2-methoxy-6-(all-trans-polyprenyl)benzene-1,4-diol + S-adenosyl-L-methionine = a 5-methoxy-2-methyl-3-(all-trans-polyprenyl)benzene-1,4-diol + S-adenosyl-L-homocysteine + H(+) [RHEA:28286]
  Evidence for the pathway: by sequence model
